HSP90AA1
Type: protein
Organism: Homo sapiens
Identifier: P07900
Protein name: Heat shock protein HSP 90-alpha

Targets:
1. HSP90AA1 up-regulates the activity of AR by binding. PMID 15861399
2. HSP90AA1 up-regulates the quantity of CBLL1 by binding. PMID 31952268
3. HSP90AA1 stabilizes FLCN by binding. PMID 27353360
4. HSP90AA1 stabilizes LGMN by binding. PMID 24610907
5. HSP90AA1 stabilizes NOD2 by binding. PMID 23019338
6. HSP90AA1 up-regulates NOS3 by binding. PMID 9580552
7. HSP90AA1 stabilizes PAFAH1B1 by binding. PMID 20133715
8. HSP90AA1 up-regulates PPP5C by binding. PMID 15577939
9. HSP90AA1 up-regulates TGFBR1 by binding. PMID 18591668
10. HSP90AA1 up-regulates TGFBR2 by binding. PMID 18591668
11. HSP90AA1 down-regulates NR3C1 by binding. PMID 21511880
12. HSP90AA1 down-regulates the activity of FER by phosphorylation at Tyr714. PMID 19159681